Complex: NCOA3-VDR complex
Species: Homo sapiens
Database: CORUM
Description: Addition of vitamin D increases formation of the NCOA3-VDR complex.
Functions: nucleus; positive regulation of DNA-templated transcription; cellular response to vitamin D
Drugs: Using luciferase reporter gene experiments in A549 cells and CV-1 cells, it was shown that vitamin D increases the transactivation activity of the NCOA3-VDR complex (PMID: 9267036).
Cell line: CV-1 cells; A549 cells
Purification: gst pull down
Reference: PMID 9267036

Subunits (2):
- VDR (vitamin D receptor): Vitamin D3 receptor
- NCOA3 (nuclear receptor coactivator 3): Nuclear receptor coactivator 3
